# protein NDRG2
KEGG ortholog K27693
Symbol: NDRG2

Functional classification:
KEGG Orthology (KO) > Brite Hierarchies > Protein families: signaling and cellular processes > Exosome
Exosome > Exosomal proteins > Exosomal proteins of other body fluids (saliva and urine)

Genes in model organisms:
Homo sapiens (human): NDRG2
Mus musculus (house mouse): Ndrg2
Rattus norvegicus (rat): Ndrg2
Danio rerio (zebrafish): ndrg2

References:
Takeichi T et al. The effect of Ndrg2 expression on astroglial activation. Neurochem Int 59:21-7 (2011) doi:10.1016/j.neuint.2011.03.019
Li Y et al. NDRG2 is a novel p53-associated regulator of apoptosis in C6-originated astrocytes exposed to oxygen-glucose deprivation. PLoS One 8:e57130 (2013) doi:10.1371/journal.pone.0057130
